Pathway: lipoprotein biosynthesis (signal peptide cleavage)
Organism: Sodalis glossinidius (strain morsitans)

Class: Protein modification

Member: Lipoprotein signal peptidase, gene lspA (SG0415), UniProt Q2NVY5, EC 3.4.23.36
  Release of signal peptides from bacterial membrane prolipoproteins. Hydrolyzes -Xaa-Yaa-Zaa-|-(S,diacylglyceryl)Cys-, in which Xaa is hydrophobic (preferably Leu), and Yaa (Ala or Ser) and Zaa (Gly or Ala) have small, neutral side chains.
  Location: Cell inner membrane; Multi-pass membrane protein
  Evidence for the pathway: by sequence model
